Regulon: KipR regulon
Organism: Geobacillus kaustophilus HTA426
Source: RegPrecise 3
Regulator type: Transcription factor
Regulation mode: repressor
Size: 5 genes in 1 operons
Method: comparative genomics reconstruction; positions are relative to the first gene's start codon
Biological process: Sporulation
Regulator family: IclR
Regulator locus tag: GK1499
Regulog: KipR - Bacillales

Regulated operons:
Operon kipR-kipI-kipA-ycsF-GK1503
  Site: ATTCTGATATTCGGAAC at -26 (score 5.4)
  kipR (GK1499): Transcriptional regulator of initiation of developmental transcription at the onset of sporulation, IclR family
  kipI (GK1500): Kinase A inhibitor
  kipA (GK1501): Putative hydrolase subunit antagonist of KipI
  ycsF (GK1502): Lactam utilization protein
  GK1503: Hypothetical protein
